Targeting Thyroid Hormone/Thyroid Hormone Receptor Axis: An Attractive Therapy Strategy in Liver Diseases
Targeting Thyroid Hormone/Thyroid Hormone Receptor Axis: An Attractive Therapy Strategy in Liver Diseases. Qianyu Tang, et al. Front Pharmacol. 2022;13:871100. PMC9201453, F2

TH/TR axis is involved in HCC growth, proliferation, invasion, and metastasis. The TH/TR axis upregulates endoglin, thus restraining P21 polyubiquitination-induced cell proliferation. The TH/TR axis inhibits hepatoma cell growth via repressing UHRF1 and relieves UHRF1-mediated P21 silence. TH induces the miR-214-3p expression, followed by interfering with PIM-1 and activating P21, thus blocking cell proliferation. The depletion of HCB by TH downregulates the TGF-β1/pSMAD-2/3 signaling pathway, thus increasing Dio1 levels and decreasing p21 and P27, ultimately suppressing cell proliferation. The silence of TGF-β mice promote the proliferation by increasing the expressions of CDK2, cyclin E, and cyclin A, as well as decreasing the expression of CDKn1a/p21. Depleting FOXM1 by TH interferes with cyclin D1, cyclin E, and CDK2, thereby inhibiting HCC cell proliferation.

Text mining of the figure suggests these Homo sapiens genes: SP1, TGFBI, SMAD2, SMAD3, DIO1, PIM1, CDK2, MMP3, NDUFA13
